Organism: Methylobacterium sp. (strain 4-46)

Sub-pathway: AMP from IMP
Step 1 of 2: Adenylosuccinate synthetase, gene purA (M446_6845), UniProt B0UJ78, EC 6.3.4.4
  IMP + L-aspartate + GTP = N(6)-(1,2-dicarboxyethyl)-AMP + GDP + phosphate + 2 H(+) [RHEA:15753]
  Cofactors: Mg(2+)
  Location: Cytoplasm
  Evidence for the pathway: by sequence model

Pathway: AMP biosynthesis via de novo pathway (purine metabolism) in Methylobacterium sp. (strain 4-46).
